Coenzyme A biosynthesis in Rhodospirillum centenum (strain ATCC 51521 / SW)

Class: Cofactor biosynthesis

Sub-pathway: CoA from (R)-pantothenate
Step 1 of 5: Type III pantothenate kinase, gene coaX (RC1_1225), UniProt B6ISW6, EC 2.7.1.33
  (R)-pantothenate + ATP = (R)-4'-phosphopantothenate + ADP + H(+) [RHEA:16373]
  Cofactors: NH4(+), K(+)
  Location: Cytoplasm
  Function: Catalyzes the phosphorylation of pantothenate (Pan), the first step in CoA biosynthesis.
  Evidence for the pathway: by sequence model
Step 4 of 5: Phosphopantetheine adenylyltransferase, gene coaD (RC1_1060), UniProt B6ISP7, EC 2.7.7.3
  (R)-4'-phosphopantetheine + ATP + H(+) = 3'-dephospho-CoA + diphosphate [RHEA:19801]
  Cofactors: Mg(2+)
  Location: Cytoplasm
  Function: Reversibly transfers an adenylyl group from ATP to 4'-phosphopantetheine, yielding dephospho-CoA (dPCoA) and pyrophosphate.
  Evidence for the pathway: by sequence model
